Organism: Rhodospirillum rubrum (strain ATCC 11170 / ATH 1.1.1 / DSM 467 / LMG 4362 / NCIMB 8255 / S1)

Member: Glycerol-3-phosphate dehydrogenase [NAD(P)+], gene gpsA (Rru_A3571), UniProt Q2RND0, EC 1.1.1.94
  dihydroxyacetone phosphate + NADH + H(+) => sn-glycerol 3-phosphate + NAD(+) [RHEA:11092]
  dihydroxyacetone phosphate + NADPH + H(+) => sn-glycerol 3-phosphate + NADP(+) [RHEA:11096]
  Location: Cytoplasm
  Function: Catalyzes the reduction of the glycolytic intermediate dihydroxyacetone phosphate (DHAP) to sn-glycerol 3-phosphate (G3P), the key precursor for phospholipid synthesis.
  Evidence for the pathway: by sequence model

Pathway: glycerophospholipid metabolism (membrane lipid metabolism) in Rhodospirillum rubrum (strain ATCC 11170 / ATH 1.1.1 / DSM 467 / LMG 4362 / NCIMB 8255 / S1).
